MLX: innate immunity interactions
Curated in InnateDB. Organism: Homo sapiens.

- APP physically associates with MLX (physical association). protein array, PMID 21832049